# SusR regulon

Organism: Bacteroides ovatus ATCC 8483
Source: RegPrecise 3
Regulator type: Transcription factor
Regulation mode: repressor
Size: 6 genes in 2 operons
Method: comparative genomics reconstruction; positions are relative to the first gene's start codon

Regulated operons:
Operon susA
  Site: CACTTGTATTTTTC at -163 (score 5.3)
  susA (BACOVA_03520): Alpha-amylase (Neopullulanase) SusA (EC 3.2.1.135)
Operon susB-susC-susD-susE-susF
  Sites: GACTTATATTTATC at -184 (score 5.1); AACTTGTATTTTTA at -117 (score 5.2)
  susB (BACOVA_03519): Alpha-glucosidase SusB (EC 3.2.1.20)
  susC (BACOVA_03518): SusC, outer membrane protein involved in starch binding
  susD (BACOVA_03517): SusD, outer membrane protein
  susE (BACOVA_03516): Outer membrane protein SusE
  susF (BACOVA_03515): Outer membrane protein SusF

Biological process: Starch utilization
Regulator family: [Other]
Regulator locus tag: BACOVA_03521
Regulog: SusR - Bacteroidaceae
